S-Allyl-L-cysteine (cpd16556) in ModelSEED biochemistry

formula C6H11NO2S, charge 0, mass 161.0; SMILES C=CCSC[C@H]([NH3+])C(=O)[O-]; InChIKey ZFAHNWWNDFHPOH-YFKPBYRVSA-N

Synonyms: S--2-propenyl-L-cysteine; S-allylcysteine; L-Cysteine, S-2-propenyl-; S-Allylcysteine; allylcysteine

KEGG C16759; MetaCyc CPD-9298

Formed in:
- H2O + gamma-L-glutamyl-[(S)-allyl]-L-cysteine <=> L-Glutamate + S-Allyl-L-cysteine (rxn44425)
Consumed in:
- H2O + O2 + S-Allyl-L-cysteine <=> H2O2 + Alliin (rxn25223, EC 1.1.3.-, 1.8.3.-)
- H2O + O2 + S-Allyl-L-cysteine <=> H2O2 + PRENSCO (rxn25226, EC 1.1.3.-)
- S-Allyl-L-cysteine => L-Cysteine + 1-Cyclopropene (rxn25231)
- NADPH + O2 + H+ + S-Allyl-L-cysteine => H2O + NADP + Alliin (rxn60405)